Topaz1 (MGI:MGI:3779933)
Organism: Mus musculus
Type: Gene Ontology causal activity model

Annotated activities:
- Topaz1 acts causally upstream of or within meiotic prophase I (occurs in spermatocyte) [mutant phenotype: PMID 26358182]
- Topaz1 acts causally upstream of or within spermatocyte division (occurs in testis) [mutant phenotype: PMID 26358182]
- Topaz1 acts causally upstream of or within pachytene (occurs in spermatocyte) [mutant phenotype: PMID 26358182]
- Topaz1 has no recorded molecular function [no data found: GO_REF:0000015]
- Topaz1 acts causally upstream of or within lncRNA transcription (output 4930463O16Rik) [mutant phenotype: PMID 26358182]
- Topaz1 acts causally upstream of or within apoptotic process (occurs in spermatocyte) [mutant phenotype: PMID 26358182]
Other statements:
- Topaz1 has no recorded location [no data found: GO_REF:0000015]